ARHGEF3 (Homo sapiens): relations recorded in Comparative Toxicogenomics Database
Gene-to-gene relations here were derived automatically, often by joining two papers through a shared chemical. They need not mean that one gene acts on the other.

ARHGEF3 has its expression controlled by NOG [PMID 27188386].
ARHGEF3 is affected by (-)-epigallocatechin 3-gallate [PMID 22079256]; 2-palmitoylglycerol [PMID 37199045]; Aflatoxin B2 alpha [PMID 30157460]; Resveratrol [PMID 23557933]; S-(1,2-dichlorovinyl)-L-cysteine [PMID 35811015]; Silver [PMID 26014281]; aflatoxin B1 [PMID 20106945]; all-trans-retinoic acid [PMID 21934132, 33167477]; benzo[a]pyrene [PMID 20106945, 27901495, 30157460]; benzo[e]pyrene [PMID 30157460]; bis(2-chloroethyl) sulfide [PMID 25102026]; bisphenol A [PMID 27685785, 31601247, 35192832]; calcitriol [PMID 16002434]; carbamazepine [PMID 24752500]; copper(II) sulfate [PMID 19549813]; cyclosporin A [PMID 20106945, 25562108, 27989131]; cytarabine [PMID 21198554]; diclofenac [PMID 24752500]; dorsomorphin [PMID 27188386]; doxorubicin [PMID 29803840]; entinostat [PMID 26272509, 27188386]; fluvastatin [PMID 16996129]; formaldehyde [PMID 20655997]; fulvestrant [PMID 31601247]; lead(0) [PMID 28903495].
ARHGEF3 is affected by lipopolysaccharide [PMID 35811015]; methapyrilene [PMID 30157460]; methyl methanesulfonate [PMID 23649840]; methylmercury chloride [PMID 28001369]; nickel atom [PMID 23195993]; ozone [PMID 35430440]; paracetamol [PMID 22230336, 33387578]; phenylmercury acetate [PMID 26272509, 27188386]; potassium chromate [PMID 22079256]; progesterone [PMID 18070364]; quercetin [PMID 21632981]; sodium arsenite [PMID 28589171]; sunitinib [PMID 31533062]; trichostatin A [PMID 24935251, 26272509, 27188386, 28542535]; triclosan [PMID 29596926, 30510588]; valproic acid [PMID 23179753, 23527032, 24383497, 26272509, 27188386, 28001369]; vorinostat [PMID 27188386]; zinc sulfate [PMID 12756304]; zoledronic acid [PMID 16996129].